STE6 (SGD:S000001692)
GO-CAM causal activity model. Organism: Saccharomyces cerevisiae S288C.

Annotated activities:
- STE6 has ABC-type peptide transporter activity [PMID 11389139]
- STE6 acts in peptide pheromone export [PMID 2569166]
Other statements:
- STE6 (located in Golgi apparatus) [PMID 8045256]
- STE6 (located in fungal-type vacuole) [PMID 26928762]
- STE6 (located in mating projection tip) [PMID 12374868]
- STE6 (located in plasma membrane) [PMID 7679674]